Reaction: H+ + NADPH + O2 + 2alpha-Methylandrost-4-ene-3,17-dione <-> H2O + NADP+ + 2alpha-Methyl-19-hydroxyandrost-4-ene-3,17-dione (SABIO-RK)

Homo sapiens: aromatase (EC 1.14.14.14), CYP19A1 (P11511). Source: Probing the active site of aromatase with 2-methyl-substituted androstenedione analogs (PMID 12906935).
  NADPH + H+ + 2alpha-Methylandrost-4-ene-3,17-dione + O2 => H2O + NADP+ + 2alpha-Methyl-19-hydroxyandrost-4-ene-3,17-dione; tissue placenta; rate law Michaelis-Menten; pH 7.5, 37 °C; concentration(2alpha-Methylandrost-4-ene-3,17-dione) 0 to 2e-06 M, Km(2alpha-Methylandrost-4-ene-3,17-dione) 8.3e-08 ± 1.5e-08 M, Vmax 1.367e-09 ± 6.833e-11 mol s^-1 g^-1, concentration(NADPH) 0.0002 M